F-boxes other
Organism: Homo sapiens
Source: HGNC, mainclass

Members (39):
1. CCNF, ECT2L, FBH1, FBXO10, FBXO11, FBXO15, FBXO16, FBXO17, FBXO2, FBXO21, FBXO22, FBXO24, FBXO25, FBXO27, FBXO28, FBXO3, FBXO30, FBXO31, FBXO32, FBXO33, FBXO34, FBXO36, FBXO38, FBXO39, FBXO4, FBXO40, FBXO41, FBXO42, FBXO43, FBXO44, FBXO45, FBXO46, FBXO47, FBXO48, FBXO5, FBXO6, FBXO7, FBXO8, FBXO9